EC 3.4.21.27: coagulation factor XIa (BRENDA) (part 6 of 7)
Reaction: Selective cleavage of Arg-/-Ala and Arg-/-Val bonds in factor IX to form factor IXa

Variants (continued):
- P520L (site-directed mutagenesis, similar to the wild-ype enzyme); Homo sapiens [Mitchell 2007]
- R144A (site-directed mutagenesis of an autolysis loop residue, the mutant shows altered sensitivity to inhibition by serpins compared to the wild-type enzyme); Homo sapiens [Rezaie 2006]
- R144A/K145A/R147A/K148A/K149A (site-directed mutagenesis of an autolysis loop residues, the mutant shows altered sensitivity to inhibition by serpins compared to the wild-type enzyme); Homo sapiens [Rezaie 2006]
- R144A/K145A/R147A/R149A (contains Ala substitutions for Arg-144, Lys-145, Arg-147, and Arg-149 (residues 504, 505, 507, and 509, respectively, in fXI numbering)); Homo sapiens [Yang 2009]
- R147A (site-directed mutagenesis of an autolysis loop residue, the mutant shows altered sensitivity to inhibition by serpins compared to the wild-type enzyme); Homo sapiens [Rezaie 2006]
- R171A (replaced the basic residues of the fXIa 170 loop (Lys-170, Arg-171, Arg-173, Lys-175, and Lys-179, chymotrypsin numbering) with Ala, using an expression system that allows separation of the fXIa catalytic domain from noncatalytic domains); Homo sapiens [Yang 2009]
- R173A (replaced the basic residues of the fXIa 170 loop (Lys-170, Arg-171, Arg-173, Lys-175, and Lys-179, chymotrypsin numbering) with Ala, using an expression system that allows separation of the fXIa catalytic domain from noncatalytic domains); Homo sapiens [Yang 2009]
- R3704A (the mutant has normal Km and impaired kcat values for L-pyroGlu-L-Pro-L-Arg-4-nitroanilide hydrolysis, the mutant has deficient kcat values for factor IX hydrolysis, and is inhibited by protease nexin 2 with normal value of Ki); Homo sapiens [Su 2011]
- R378C (site-directed mutagenesis, missense mutation identified from large scale screening, the mutant enzyme is normally secreted from the transfected cell, but shows negligible factor IX activation activity); Homo sapiens [Mitchell 2007]
- R37Q (fXIa-R37Q mutant); Homo sapiens [Yang 2009]
- S225F (exhibits a dominant negative effect when coexpressed with wild-type FXI and is associated with FXI deficiency that may be inherited in a dominant manner); Homo sapiens [Emsley 2010]
- S248A (binds platelets with reduced affinity compared with wild-type); Homo sapiens [Emsley 2010]
- S248N (binds platelets with 5fold reduced affinity compared with wild-type, the A3 domain is probably not affected significantly, as FXI-Asn248 is secreted, activated by activated factor XII, and activates FIX similar to wild-type activated factor IX. Is associated with bleeding and defective FXI binding to platelets but does not affect the activated partial thromboplastin time assay, which does not contain platelets); Homo sapiens [Emsley 2010]
- S248Q (binds platelets with reduced affinity compared with wild-type); Homo sapiens [Emsley 2010]
- S434A/K437A/T475A/C482S (to improve crystallizability a quadrupole mutant is generated); Homo sapiens [Buchanan 2008]
- S434A/T475A/C482S/K437A (site-directed mutagenesis, crystal structure determination with bound benzylamidine); Homo sapiens [Lin 2006]
- T575M (site-directed mutagenesis, missense mutation identified from large scale screening, the mutant enzyme is normally secreted from the transfected cell, but shows negligible factor IX activation activity); Homo sapiens [Mitchell 2007]
- W569S (exhibits a dominant negative effect when coexpressed with wild-type FXI and is associated with FXI deficiency that may be inherited in a dominant manner); Homo sapiens [Emsley 2010]
- Y133S (site-directed mutagenesis, missense mutation identified from large scale screening, the mutant enzyme is not secreted from the transfected cell resulting in a cross-reactive material negative phenotype); Homo sapiens [Mitchell 2007]
- Y143A (the mutant has normal Km and impaired kcat values for L-pyroGlu-L-Pro-L-Arg-4-nitroanilide hydrolysis, the mutant has deficient kcat values for factor IX hydrolysis, and is inhibited by protease nexin 2 with normal value of Ki); Homo sapiens [Su 2011]
- Y5901A (the mutant has normal Km and impaired kcat values for L-pyroGlu-L-Pro-L-Arg-4-nitroanilide hydrolysis, the mutant has deficient kcat values for factor IX hydrolysis, and is inhibited by protease nexin 2 with increased value of Ki); Homo sapiens [Su 2011]
- Y5901V (the mutant has normal Km and decreased kcat values for L-pyroGlu-L-Pro-L-Arg-4-nitroanilide hydrolysis, the mutant has deficient kcat values for factor IX hydrolysis and is not inhibited by protease nexin 2); Homo sapiens [Su 2011]

Subunits:
- x * 160000, SDS-PAGE; Homo sapiens [Van der Graaf 1983]
- x * 80000, SDS-PAGE; Homo sapiens [Zucker 2016]
- dimer (2 * 73210, FXI, SDS-PAGE); Homo sapiens [Sinha 2005]
- dimer (2 * 80000, SDS-PAGE); Homo sapiens [Ogawa 2005]
- dimer (2 * 80000, recombinant mutant C362S/C482S , SDS-PAGE); Homo sapiens [Miller 2007]
- dimer (the dimer is required for normal function in vivo); Homo sapiens [Gailani 2014]
- dimer two forms of activated factor XI are generated during coagulation, and each half of a factor XIa dimer behaves as an independent enzyme with respect to factor IX; Homo sapiens [Smith 2008]
- homodimer (2 * 68000, SDS-PAGE); Homo sapiens [Faid 2014]
- homodimer (2 * 80000); Homo sapiens, Mus musculus [Gailani 2009, Renne 2009, Whelihan 2010]
- homodimer (2 * 80000, SDS-PAGE); Homo sapiens [Jin 2005b]
- monomer (1 * 72626, mutant FXI/G326C, SDS-PAGE); Homo sapiens [Sinha 2005]
- monomer (1 * 79600, SDS-PAGE); Homo sapiens [Kalwant 1991]
- More macromolecular substrate-binding exosites on both the heavy and light chains of factor XIa are required for mediation of formation of the Michaelis complex required for factor IX-activation, overview; Homo sapiens [Sinha 2007]
- polymer (x * 35000, x * 48000, SDS-PAGE, 2 chains); Homo sapiens [Van der Graaf 1983]

Molecular weight:
- 136100 Da (nonglycosylated, cysteinylated FXI dimer, MALDI-TOF mass spectrometry); Homo sapiens [Faid 2014]
- 146400 Da (FXI, SDS-PAGE); Homo sapiens [Sinha 2005]
- 160000 Da; Mus musculus, Homo sapiens [Renne 2009]
- 160000 Da (SDS-PAGE); Homo sapiens [Ogawa 2005, Jin 2005b]
- 160000 Da (recombinant mutant C362S/C482S , native PAGE); Homo sapiens [Miller 2007]
- 160000 Da (x * 160000, SDS-PAGE); Homo sapiens [Van der Graaf 1983]
- 30000 Da (method not mentioned); Homo sapiens [Jin 2005a]
- 35000 Da (x * 35000, x * 48000, SDS-PAGE, 2 chains); Homo sapiens [Van der Graaf 1983]
- 362500 Da (catalytic domain, wild-type, SDS-PAGE); Homo sapiens [Yang 2009]
- 48000 Da (x * 35000, x * 48000, SDS-PAGE, 2 chains); Homo sapiens [Van der Graaf 1983]
- 68000 Da (2 * 68000, SDS-PAGE); Homo sapiens [Faid 2014]
- 72626 Da (1 * 72626, mutant FXI/G326C, SDS-PAGE); Homo sapiens [Sinha 2005]
- 72630 Da (mutant FXI/G326C, SDS-PAGE); Homo sapiens [Sinha 2005]
- 73210 Da (2 * 73210, FXI, SDS-PAGE); Homo sapiens [Sinha 2005]
- 79600 Da (1 * 79600, SDS-PAGE); Homo sapiens [Kalwant 1991]
- 80000 Da (2 * 80000); Homo sapiens, Mus musculus [Gailani 2009, Renne 2009, Whelihan 2010]
- 80000 Da (2 * 80000, SDS-PAGE); Homo sapiens [Ogawa 2005, Jin 2005b]
- 80000 Da (2 * 80000, recombinant mutant C362S/C482S , SDS-PAGE); Homo sapiens [Miller 2007]
- 85600 Da (gel filtration); Homo sapiens [Kalwant 1991]

pH optimum:
- 6.8; Homo sapiens [Kalwant 1991]
- 7.4 (assay at); Bos taurus, Homo sapiens [Koide 1976, Rezaie 2006, Miller 2007, Lin 2006]
- 7.5 (assay at); Homo sapiens [Schmidt 2008]

Temperature optimum:
- 30-37 °C (assay at); Homo sapiens [Lin 2006]
- 37 assay at; Homo sapiens [Sinha 2007]
- 37 °C; Homo sapiens [Sinha 2005]
- 37 °C (assay at); Bos taurus, Homo sapiens [Koide 1976, Rezaie 2006, Miller 2007, Schmidt 2008]

Stability:
- dialysis: factor XI zymogen is stable; Bos taurus [Koide 1976]
- factor XIa-triggered thrombin generation assays are not affected by glycoPEGylation; Homo sapiens [Waters 2015]
- lyophilization: factor XI zymogen is stable; Bos taurus [Koide 1976]
- proteases: factor XI zymogen is very sensitive; Bos taurus [Koide 1976]

Storage:
- -20°C, 0.2 mM diisopropylfluorophosphate, factor XI zymogen is stable; Bos taurus [Koide 1976]

Crystal structure:
- full-length zymogen FXI, and the isolated active protease domain of activated factor IX in complex with natural and synthetic inhibitors. Intimate linkage of the apple domains into a disk-like platform around the base of the catalytic domain; Homo sapiens [Emsley 2010]
- hanging drop method; Homo sapiens [Buchanan 2008]
- hanging drop vapor diffusion; Homo sapiens [Navaneetham 2005, Jin 2005b]
- hanging drop vapour diffusion; Homo sapiens [Jin 2005a]
- in complaex with inhibitors, hanging drop vapor diffusion method, using 0.2 M (NH4)2SO4, 25% (w/v) polyethylene glycol methyl ether 2000, and 100 mM NaOAc, pH 4.6; Homo sapiens [Hangeland 2014]
- in complex with inhibitors, hanging drop vapor diffusion method, using 0.1 M citrate pH 4.7-5.2, 20-26% (w/v) PEG 4K; Homo sapiens [Fradera 2012]
- purified recombinant catalytic domain of mutant S434A/T475A/C482S/K437A complexed with benzylamidine, crystallization solution is 2.0 M ammonium sulfate, 0.1 M Tris-HCl, pH 8.5, overnight at 10 °C, cryoprotection by 20% v/v glycerol, X-ray diffraction structure determination and anaylsis at 2.25 A resolution; Homo sapiens [Lin 2006]

Cloning:
- cDNAs in expression vector pJVCMV are used to transfect HEK-293 cells; Homo sapiens [Yang 2009]
- expressed in baby hamster kidney cells; Homo sapiens [Zucker 2016]
- expressed in HEK293 cells; Homo sapiens [Sinha 2005]
- expressed in Pichia pastoris; Homo sapiens [Navaneetham 2005, Jin 2005b, Fradera 2012]
- expressed in Pichia pastoris strain X-33; Homo sapiens [Jin 2005a]
- expression of mutant enzyme C362S/C482S in HEK-293 cells and secretion of recombinant protein to the medium; Homo sapiens [Miller 2007]
- expression of the catalytic domain rhFXI370-60 of mutant S434A/T475A/C482S/K437A; Homo sapiens [Lin 2006]
- expression of the peptide comprising 237 amino acids at the C-terminal end of FXI, peptide FXI/E361-V607, in Pichia pastoris strain X33; Homo sapiens [Sinha 2007]
- expression of wild-type and mutant enzymes in HEK-293 cells; Homo sapiens [Schmidt 2008]
- expression of wild-type and mutant enzymes in HEK-293 cells and secretion of recombinant protein to the medium; Homo sapiens [Rezaie 2006]
- genetic location on chromosome 4q35, stable expression of wild-type and mutant enzymes in BHK-570 cells; Homo sapiens [Mitchell 2007]
- individual apple domains of FXI with a tPA-tag; Homo sapiens [Maas 2010]
- recombinant human fXI is expressed in HEK-293 cells; Homo sapiens [Kravtsov 2009]
- stable expression of wild-type and mutant enzymes in HEK-293 cells; Homo sapiens [Smith 2008]

Purification:
- affinity chromatography; Homo sapiens [Yang 2009, Kravtsov 2009]
- affinity chromatography with antibody 5F7, gel filtration; Homo sapiens [Sinha 2005]
- antibody-affinity chromatography by using the calcium-dependent anti-human fIX monoclonal IgG SB 249417; Homo sapiens [Ogawa 2005]
- immobilized Zn2-chelate chromatography and cation exchange chromatography; Homo sapiens [Jin 2005b]
- light chain; Homo sapiens [Sinha 1985]
- method not mentioned; Homo sapiens [Navaneetham 2005]
- native enzyme from plasma and recombinant wild-type and mutant enzymes from HEK-293 cells by immunoaffinity chromatography with elution by benzamidine; Homo sapiens [Smith 2008]
- Ni-NTA column chromatography; Homo sapiens [Hangeland 2014]
- recombinant mutant enzyme C362S/C482S from HEK-293 cells by immunoaffinity chromatography; Homo sapiens [Miller 2007]
- recombinant wild-type and mutant enzymes from HEK-293 cells by immunoaffinity chromatography; Homo sapiens [Schmidt 2008]
- recombinant wild-type and mutant enzymes from HEK-293 cells by immunoaffinity, cation exchange, and heparin affinity chromatography; Homo sapiens [Rezaie 2006]
- SP-Sepharose column chromatography, Heparin HiTrap column chromatography and Superdex 75 column chromatography; Homo sapiens [Jin 2005a]
- Zn2+-chelating Sepharose column chromatography and SP Sepharose column chromatography; Homo sapiens [Fradera 2012]

Application:
- drug development (activated factor XI inhibition as a viable method to increase the ratio of benefit to risk in an antithrombotic drug); Mus musculus, Rattus norvegicus, Oryctolagus cuniculus, Homo sapiens [Schumacher 2010]
- medicine (anti-thrombosis therapy); Homo sapiens [Jin 2005b]
- medicine (antithrombosis therapy); Homo sapiens [Jin 2005a]
- medicine (blood coagulation); Homo sapiens [Sinha 2005]
- medicine (diagnosis of FXI deficiency may be considered in patients with delayed postoperative bleeding and prolonged activated partial thromboplastin time, especially in a demographically high-risk population, such as Ashkenazi Jews. Women with severe FXI deficiency and prolonged activated partial thromboplastin time can be managed with fresh frozen plasma transfusion before neuraxial anesthesia); Homo sapiens [Singh 2009]
- medicine (the enzyme may be a suitable target for the development of an antithrombotic therapy); Homo sapiens [Lin 2006]
- medicine (therapeutically targeting FXI may offer a strategy for preventing or treating arterial thrombosis that is not associated with the high rate of hemorrhage that accompanies many currently used anticoagulants. Pharmacological FXI inhibitors may be beneficial in septic disease); Mus musculus [Renne 2009]
- medicine (treatment options for FXI-deficient patients include virus-inactivated fresh frozen plasma, plasma-derived FXI concentrates, and activated recombinant FVII. Potential role of desmopressin for either treatment of bleeding episodes or the prevention of postoperative bleeding in patients with milder FXI defects. A single desmopressin infusion is sufficient to provide an efficient perioperative hemostasis); Homo sapiens [Franchini 2009]

Names used:
- enzymatic form of factor XI zymogen; Bos taurus [Koide 1976]
- activated coagulation factor XIa; Homo sapiens [Jin 2005b]
- activated factor XI (FXIa); Homo sapiens [Sinha 2005]
- activated factor XIa; Homo sapiens [Jin 2005a, Sinha 2004, Shi 2005]
- activated FXI; Homo sapiens [Waters 2015]
- blood coagulation factor XIa; Homo sapiens [Schmidt 2008]
- coagulation factor XI; Homo sapiens [Jin 2005b, Fradera 2012]
- coagulation factor XIa; Homo sapiens [Pinto 2015, Cho 2013, Hangeland 2014]
- factor XI; Homo sapiens, Mus musculus, Rattus norvegicus, Oryctolagus cuniculus, Canis lupus familiaris, Felis catus, Ornithorhynchus anatinus, Didelphis sp. [Jin 2005a, Sinha 2004, Shi 2005, Mitchell 2007, Kravtsov 2009, Kwon 2008, Wang 2009, Singh 2009, Franchini 2009, Schumacher 2010, Emsley 2010, Gailani 2009, Renne 2009, Maas 2010, Livnat 2009, Faid 2014]
- factor XI (FXI); Homo sapiens [Sinha 2005]
- factor XIa; Homo sapiens, Mus musculus [Pedicord 2004, Ogawa 2005, Navaneetham 2005, Rezaie 2006, Miller 2007, Sinha 2007, Schmidt 2008, Lazarova 2006, Lin 2006, Yang 2009, Buchanan 2008, Butenas 2008, Hanessian 2010, Luszczak 2011, Cheng 2010, Navaneetham 2010, Su 2011, Itakura 2011, Whelihan 2010, Carrieri 2011, Corte 2015, Puy 2015, Ataullakhanov 2013, Argade 2014, Gailani 2014]
- factor XIa; further papers [Lu 2015, Wang 2017, Meijers 2018, Ge 2018, Al-Horani 2015]
- factor XIa catalytic domain; Homo sapiens [Ogawa 2005]
- FXI; Homo sapiens, Mus musculus, Rattus norvegicus, Oryctolagus cuniculus, Canis lupus familiaris, Felis catus, Ornithorhynchus anatinus, Didelphis sp. [Jin 2005a, Sinha 2004, Jin 2005b, Shi 2005, Kravtsov 2009, Kwon 2008, Wang 2009, Singh 2009, Franchini 2009, Schumacher 2010, Emsley 2010, Gailani 2009, Renne 2009, Maas 2010, Livnat 2009, Faid 2014, Zucker 2016]
- FXIa; Homo sapiens, Mus musculus, Rattus norvegicus [Gailani 2001, Baird 2002, Jin 2005a, Pedicord 2004, Sinha 2004, Ogawa 2005, Navaneetham 2005, Jin 2005b, Shi 2005, Rezaie 2006, Sinha 2007, Schmidt 2008, Smith 2008, Lin 2006, Yang 2009, Hanessian 2010, Luszczak 2011, Cheng 2010, Navaneetham 2010, Su 2011, Itakura 2011, Whelihan 2010, Carrieri 2011, Fradera 2012, Pinto 2015]
- FXIa; further papers [Corte 2015, Puy 2015, Cho 2013, Ataullakhanov 2013, Argade 2014, Hangeland 2014, Gailani 2014, Liu 2019, Leiderman 2016, Lu 2015, Wang 2017, Meijers 2018, Ge 2018, Waters 2015, Al-Horani 2015]
- fXIaCD; Homo sapiens [Ogawa 2005]
- protease factor XIa; Homo sapiens [Ogawa 2005]
- recombinant human FXI370-607; Homo sapiens [Jin 2005a]
- rhFXI370-607; Homo sapiens [Jin 2005a]

KM (mM):
- 0.0002 0.00021 factor IX 37°C, recombinant wild-type enzyme; Homo sapiens [Sinha 2007]
- 0.00039 0.00047 factor IX 37°C, recombinant peptide FXI/E361-V607; Homo sapiens [Sinha 2007]
- 0.053 factor IX pH 7.4, 37°C, recombinant wild-type enzyme; Homo sapiens [Smith 2008]
- 0.225 S-2366 37°C, recombinant wild-type enzyme; Homo sapiens [Sinha 2007]
- 0.357 S-2366 37°C, recombinant peptide FXI/E361-V607; Homo sapiens [Sinha 2007]
- 0.4 pyroGlu-Pro-Arg-4-nitroanilide pH 7.4, 37°C, recombinant wild-type enzyme; Homo sapiens [Smith 2008]
- kinetics of isolated subunits with each one active site, stoichiometry of FIX and FIXalphabeta binding to FXIa, overview; Homo sapiens [Smith 2008]

References:
[Sinha 1985] Sinha, D.; Koshy, A.; Seaman, F.S.; Walsh, P.N. Functional characterization of human blood coagulation factor XIa using hybridoma antibodies (1985), J. Biol. Chem., 260, 10714-10719.
[Van der Graaf 1983] Van der Graaf, F.; Greengard, J.S.; Bouma, B.N.; Kerbiriou, D.M.; Griffin, J.H. Isolation and functional characterization of the active light chain of activated human blood coagulation factor XI (1983), J. Biol. Chem., 258, 9669-9675.
[Koide 1976] Koide, T.; Kato, H.; Davie, E.W. Bovine factor XI (plasma thromboplastin antecedent) (1976), Methods Enzymol., 45, 65-73.
[Kalwant 1991] Kalwant, S.; Porter, A.G. Purification and characterization of human brain prolyl endopeptidase (1991), Biochem. J., 276, 237-244.
[Gailani 2001] Gailani, D.; Ho, D.; Sun, M.F.; Cheng, Q.; Walsh, P.N. Model for a factor IX activation complex on blood platelets: dimeric conformation of factor XIa is essential (2001), Blood, 97, 3117-3122.
[Baird 2002] Baird, T.R.; Walsh, P.N. The interaction of factor XIa with activated platelets but not endothelial cells promotes the activation of factor IX in the consolidation phase of blood coagulation (2002), J. Biol. Chem., 277, 38462-38467.
[Jin 2005a] Jin, L.; Pandey, P.; Babine, R.E.; Weaver, D.T.; Abdel-Meguid, S.S.; Strickler, J.E. Mutation of surface residues to promote crystallization of activated factor XI as a complex with benzamidine: an essential step for the iterative structure-based design of factor XI inhibitors (2005), Acta Crystallogr. Sect. D, D61, 1418-1425.
[Pedicord 2004] Pedicord, D.L.; Seiffert, D.; Blat, Y. Substrate-dependent modulation of the mechanism of factor XIa inhibition (2004), Biochemistry, 43, 11883-11888.
[Sinha 2004] Sinha, D.; Badellino, K.O.; Marcinkiewicz, M.; Walsh, P.N. Allosteric modification of factor XIa functional activity upon binding to polyanions (2004), Biochemistry, 43, 7593-7600.
[Sinha 2005] Sinha, D.; Marcinkiewicz, M.; Lear, J.D.; Walsh, P.N. Factor XIa dimer in the activation of factor IX (2005), Biochemistry, 44, 10416-10422.
[Ogawa 2005] Ogawa, T.; Verhamme, I.M.; Sun, M.F.; Bock, P.E.; Gailani, D. Exosite-mediated substrate recognition of factor IX by factor XIa. The factor XIa heavy chain is required for initial recognition of factor IX (2005), J. Biol. Chem., 280, 23523-23530.
[Navaneetham 2005] Navaneetham, D.; Jin, L.; Pandey, P.; Strickler, J.E.; Babine, R.E.; Abdel-Meguid, S.S.; Walsh, P.N. Structural and mutational analyses of the molecular interactions between the catalytic domain of factor XIa and the Kunitz protease inhibitor domain of protease nexin 2 (2005), J. Biol. Chem., 280, 36165-36175.
[Jin 2005b] Jin, L.; Pandey, P.; Babine, R.E.; Gorga, J.C.; Seidl, K.J.; Gelfand, E.; Weaver, D.T.; Abdel-Meguid, S.S.; Strickler, J.E. Crystal structures of the FXIa catalytic domain in complex with ecotin mutants reveal substrate-like interactions (2005), J. Biol. Chem., 280, 4704-4712.
[Shi 2005] Shi, T.; Giannakopoulos, B.; Iverson, G.M.; Cockerill, K.A.; Linnik, M.D.; Krilis, S.A. Domain V of beta2-glycoprotein I binds factor XI/XIa and is cleaved at Lys317-Thr318 (2005), J. Biol. Chem., 280, 907-912.
[Rezaie 2006] Rezaie, A.R.; Sun, M.F.; Gailani, D. Contributions of basic amino acids in the autolysis loop of factor XIa to serpin specificity (2006), Biochemistry, 45, 9427-9433.
[Miller 2007] Miller, T.N.; Sinha, D.; Baird, T.R.; Walsh, P.N. A catalytic domain exosite (Cys527-Cys542) in factor XIa mediates binding to a site on activated platelets (2007), Biochemistry, 46, 14450-14460.
[Sinha 2007] Sinha, D.; Marcinkiewicz, M.; Navaneetham, D.; Walsh, P.N. Macromolecular substrate-binding exosites on both the heavy and light chains of factor XIa mediate the formation of the Michaelis complex required for factor IX-activation (2007), Biochemistry, 46, 9830-9839.
[Schmidt 2008] Schmidt, A.E.; Sun, M.F.; Ogawa, T.; Bajaj, S.P.; Gailani, D. Functional role of residue 193 (chymotrypsin numbering) in serine proteases: influence of side chain length and beta-branching on the catalytic activity of blood coagulation factor XIa (2008), Biochemistry, 47, 1326-1335.
[Lazarova 2006] Lazarova, T.I.; Jin, L.; Rynkiewicz, M.; Gorga, J.C.; Bibbins, F.; Meyers, H.V.; Babine, R.; Strickler, J. Synthesis and in vitro biological evaluation of aryl boronic acids as potential inhibitors of factor XIa (2006), Bioorg. Med. Chem. Lett., 16, 5022-5027.
[Smith 2008] Smith, S.B.; Verhamme, I.M.; Sun, M.F.; Bock, P.E.; Gailani, D. Characterization of novel forms of coagulation factor XIa. Independence of factor XIa subunits in factor IX activation (2008), J. Biol. Chem., 283, 6696-6705.
[Lin 2006] Lin, J.; Deng, H.; Jin, L.; Pandey, P.; Quinn, J.; Cantin, S.; Rynkiewicz, M.J.; Gorga, J.C.; Bibbins, F.; Celatka, C.A.; Nagafuji, P.; Bannister, T.D.; Meyers, H.V.; Babine, R.E.; Hayward, N.J.; Weaver, D.; Benjamin, H.; Stassen, F.; Abdel-Meguid, S.S.; Strickler, J.E. Design, synthesis, and biological evaluation of peptidomimetic inhibitors of factor XIa as novel anticoagulants (2006), J. Med. Chem., 49, 7781-7791.
[Mitchell 2007] Mitchell, M.J.; Dai, L.; Clarke, J.B.; Bolton-Maggs, P.H.; Savidge, G.F.; Alhaq, A. Characterisation of five factor XI mutations (2007), Thromb. Haemost., 97, 884-889.
[Yang 2009] Yang, L.; Sun, M.F.; Gailani, D.; Rezaie, A.R. Characterization of a heparin-binding site on the catalytic domain of factor XIa: mechanism of heparin acceleration of factor XIa inhibition by the serpins antithrombin and C1-inhibitor (2009), Biochemistry, 48, 1517-1524.
[Kravtsov 2009] Kravtsov, D.V.; Matafonov, A.; Tucker, E.I.; Sun, M.F.; Walsh, P.N.; Gruber, A.; Gailani, D. Factor XI contributes to thrombin generation in the absence of factor XII (2009), Blood, 114, 452-458.
[Kwon 2008] Kwon, M.J.; Kim, H.J.; Bang, S.H.; Kim, S.H. Severe factor XI deficiency in a Korean woman with a novel missense mutation (Val498Met) and duplication G mutation in exon 13 of the F11 gene (2008), Blood Coagul. Fibrinolysis, 19, 679-683.
[Wang 2009] Wang, J.; Wang, X.; Dai, J.; Ding, Q.; Fu, Q.; Wang, H.; Shen, L.; Li, D. A case of factor XI deficiency caused by compound heterozygous F11 gene mutation (2009), Haemophilia, 15, 603-606.
[Buchanan 2008] Buchanan, M.S.; Carroll, A.R.; Wessling, D.; Jobling, M.; Avery, V.M.; Davis, R.A.; Feng, Y.; Xue, Y.; Oster, L.; Fex, T.; Deinum, J.; Hooper, J.N.; Quinn, R.J. Clavatadine A, a natural product with selective recognition and irreversible inhibition of factor XIa (2008), J. Med. Chem., 51, 3583-3587.
[Butenas 2008] Butenas, S.; Undas, A.; Gissel, M.T.; Szuldrzynski, K.; Zmudka, K.; Mann, K.G. Factor XIa and tissue factor activity in patients with coronary artery disease (2008), Thromb. Haemost., 99, 142-149.
[Singh 2009] Singh, A.; Harnett, M.J.; Connors, J.M.; Camann, W.R. Factor XI deficiency and obstetrical anesthesia (2009), Anesth. Analg., 108, 1882-1885.
[Franchini 2009] Franchini, M.; Manzato, F.; Salvagno, G.L.; Montagnana, M.; Lippi, G. The use of desmopressin in congenital factor XI deficiency: a systematic review (2009), Ann. Hematol., 88, 931-935.
[Schumacher 2010] Schumacher, W.A.; Luettgen, J.M.; Quan, M.L.; Seiffert, D.A. Inhibition of factor XIa as a new approach to anticoagulation (2010), Arterioscler. Thromb. Vasc. Biol., 30, 388-392.
[Emsley 2010] Emsley, J.; McEwan, P.A.; Gailani, D. Structure and function of factor XI (2010), Blood, 115, 2569-2577.
[Gailani 2009] Gailani, D.; Smith, S.B. Structural and functional features of factor XI (2009), J. Thromb. Haemost., 7 Suppl 1, 75-78.
[Renne 2009] Renne, T.; Oschatz, C.; Seifert, S.; Mueller, F.; Antovic, J.; Karlman, M.; Benz, P.M. Factor XI deficiency in animal models (2009), J. Thromb. Haemost., 7 Suppl 1, 79-83.
[Maas 2010] Maas, C.; Meijers, J.C.; Marquart, J.A.; Bakhtiari, K.; Weeterings, C.; de Groot, P.G.; Urbanus, R.T. Activated factor V is a cofactor for the activation of factor XI by thrombin in plasma (2010), Proc. Natl. Acad. Sci. USA, 107, 9083-9087.
[Livnat 2009] Livnat, T.; Tamarin, I.; Mor, Y.; Winckler, H.; Horowitz, Z.; Korianski, Y.; Bar-Zakay, B.; Seligsohn, U.; Salomon, O. Recombinant activated factor VII and tranexamic acid are haemostatically effective during major surgery in factor XI-deficient patients with inhibitor antibodies (2009), Thromb. Haemost., 102, 487-492.
[Hanessian 2010] Hanessian, S.; Larsson, A.; Fex, T.; Knecht, W.; Blomberg, N. Design and synthesis of macrocyclic indoles targeting blood coagulation cascade Factor XIa (2010), Bioorg. Med. Chem. Lett., 20, 6925-6928.
[Luszczak 2011] Luszczak, J.; Undas, A.; Gissel, M.; Olszowska, M.; Butenas, S. Activated factor XI and tissue factor in aortic stenosis: links with thrombin generation (2011), Blood Coagul. Fibrinolysis, 22, 473-479.
[Cheng 2010] Cheng, Q.; Tucker, E.; Pine, M.; Sisler, I.; Matafonov, A.; Sun, M.; White-Adams, T.; Smith, S.; Hanson, S.; McCarty, O.; Renne, T.; Gruber, A.; Gailani, D. A role for factor XIIa-mediated factor XI activation in thrombus formation in vivo (2010), Blood, 116, 3981-3989.
[Navaneetham 2010] Navaneetham, D.; Sinha, D.; Walsh, P.N. Mechanisms and specificity of factor XIa and trypsin inhibition by protease nexin 2 and basic pancreatic trypsin inhibitor (2010), J. Biochem., 148, 467-479.
[Su 2011] Su, Y.C.; Miller, T.N.; Navaneetham, D.; Schoonmaker, R.T.; Sinha, D.; Walsh, P.N. The role of factor XIa (FXIa) catalytic domain exosite residues in substrate catalysis and inhibition by the Kunitz protease inhibitor domain of protease nexin 2 (2011), J. Biol. Chem., 286, 31904-31914.
[Itakura 2011] Itakura, A.; Verbout, N.G.; Phillips, K.G.; Insall, R.H.; Gailani, D.; Tucker, E.I.; Gruber, A.; McCarty, O.J. Activated factor XI inhibits chemotaxis of polymorphonuclear leukocytes (2011), J. Leukoc. Biol., 90, 923-927.
[Whelihan 2010] Whelihan, M.F.; Orfeo, T.; Gissel, M.T.; Mann, K.G. Coagulation procofactor activation by factor XIa (2010), J. Thromb. Haemost., 8, 1532-1539.
[Carrieri 2011] Carrieri, C.; Galasso, R.; Semeraro, F.; Ammollo, C.; Semeraro, N.; Colucci, M. The role of thrombin activatable fibrinolysis inhibitor and factor XI in platelet-mediated fibrinolysis resistance: A thromboelastographic study in whole blood (2011), J. Thromb. Haemost., 9, 154-162.
[Fradera 2012] Fradera, X.; Kazemier, B.; Carswell, E.; Cooke, A.; Oubrie, A.; Hamilton, W.; Dempster, M.; Krapp, S.; Nagel, S.; Jestel, A. High-resolution crystal structures of factor XIa coagulation factor in complex with nonbasic high-affinity synthetic inhibitors (2012), Acta Crystallogr. Sect. F, 68, 404-408.
[Pinto 2015] Pinto, D.J.; Smallheer, J.M.; Corte, J.R.; Austin, E.J.; Wang, C.; Fang, T.; Smith, L.M.; Rossi, K.A.; Rendina, A.R.; Bozarth, J.M.; Zhang, G.; Wei, A.; Ramamurthy, V.; Sheriff, S.; Myers, J.E.; Morin, P.E.; Luettgen, J.M.; Seiffert, D.A.; Quan, M.L.; Wexler, R.R. Structure-based design of inhibitors of coagulation factor XIa with novel P1 moieties (2015), Bioorg. Med. Chem. Lett., 25, 1635-1642.
[Corte 2015] Corte, J.; Fang, T.; Hangeland, J.; Friends, T.; Rendina, A.; Luettgen, J.; Bozarth, J.; Barbera, F.; Rossi, K.; Wei, A.; Ramamurthy, V.; Morin, P.; Seiffert, D.; Wexler, R.; Quan, M. Pyridine and pyridinone-based factor XIa inhibitors (2015), Bioorg. Med. Chem. Lett., 25, 925-930.
[Puy 2015] Puy, C.; Tucker, E.I.; Matafonov, A.; Cheng, Q.; Zientek, K.D.; Gailani, D.; Gruber, A.; McCarty, O.J. Activated factor XI increases the procoagulant activity of the extrinsic pathway by inactivating tissue factor pathway inhibitor (2015), Blood, 125, 1488-1496.
[Cho 2013] Cho, J.; Kim, J.; Jung, S.; Kang, N. Characterization of binding mode for human coagulation factor XI (FXI) inhibitors (2013), Bull. Korean Chem. Soc., 34, 1212-1220.
[Ataullakhanov 2013] Ataullakhanov, F.; Dashkevich, N.; Negrier, C.; Panteleev, M. Factor XI and traveling waves: The key to understanding coagulation in hemophilia? (2013), Expert Rev. Hematol., 6, 111-113.
[Argade 2014] Argade, M.D.; Mehta, A.Y.; Sarkar, A.; Desai, U.R. Allosteric inhibition of human factor XIa: discovery of monosulfated benzofurans as a class of promising inhibitors (2014), J. Med. Chem., 57, 3559-3569.
[Hangeland 2014] Hangeland, J.J.; Friends, T.J.; Rossi, K.A.; Smallheer, J.M.; Wang, C.; Sun, Z.; Corte, J.R.; Fang, T.; Wong, P.C.; Rendina, A.R.; Barbera, F.A.; Bozarth, J.M.; Luettgen, J.M.; Watson, C.A.; Zhang, G.; Wei, A.; Ramamurthy, V.; Morin, P.E.; Bisacchi, G.S.; Subramaniam, S.; Arunachalam, P.; Mathur, A.; Seiffert, D. Phenylimidazoles as potent and selective inhibitors of coagulation factor XIa with in vivo antithrombotic activity (2014), J. Med. Chem., 57, 9915-9932.
[Faid 2014] Faid, V.; Denguir, N.; Chapuis, V.; Bihoreau, N.; Chevreux, G. Site-specific N-glycosylation analysis of human factor XI: Identification of a noncanonical NXC glycosite (2014), Proteomics, 14, 2460-2470.
[Gailani 2014] Gailani, D.; Geng, Y.; Verhamme, I.; Sun, M.; Bajaj, S.; Messer, A.; Emsley, J. The mechanism underlying activation of factor IX by factor XIa (2014), Thromb. Res., 133, S48-S51.
[Liu 2019] Liu, W.; Hashimoto, T.; Yamashita, T.; Hirano, K. Coagulation factor XI induces Ca2+ response and accelerates cell migration in vascular smooth muscle cells via proteinase-activated receptor 1 (2019), Am. J. Physiol. Cell Physiol., 316, C377-C392 .
[Leiderman 2016] Leiderman, K.; Chang, W.C.; Ovanesov, M.; Fogelson, A.L. Synergy between tissue factor and exogenous factor XIa in initiating coagulation (2016), Arterioscler. Thromb. Vasc. Biol., 36, 2334-2345 .
[Lu 2015] Lu, Q.; Yang, L.; Manithody, C.; Wang, X.; Rezaie, A.R. Expression and characterization of Gly-317 variants of factor IX causing variable bleeding in hemophilia B patients (2015), Biochemistry, 54, 3814-3821 .
[Wang 2017] Wang, C.; Corte, J.R.; Rossi, K.A.; Bozarth, J.M.; Wu, Y.; Sheriff, S.; Myers, J.E.; Luettgen, J.M.; Seiffert, D.A.; Wexler, R.R.; Quan, M.L. Macrocyclic factor XIa inhibitors (2017), Bioorg. Med. Chem. Lett., 27, 4056-4060 .
[Meijers 2018] Meijers, J. Prochemerin processing by factor XIa (2018), Blood, 131, 275-276 .
[Ge 2018] Ge, X.; Yamaguchi, Y.; Zhao, L.; Bury, L.; Gresele, P.; Berube, C.; Leung, L.L.; Morser, J. Prochemerin cleavage by factor XIa links coagulation and inflammation (2018), Blood, 131, 353-364 .
[Waters 2015] Waters, E.K.; Hilden, I.; Sorensen, B.B.; Ezban, M.; Holm, P.K. Thrombin generation assay using factor XIa to measure factors VIII and IX and their glycoPEGylated derivatives is robust and sensitive (2015), J. Thromb. Haemost., 13, 2041-2052 .
[Zucker 2016] Zucker, M.; Seligsohn, U.; Yeheskel, A.; Mor-Cohen, R. An allosteric disulfide bond is involved in enhanced activation of factor XI by protein disulfide isomerase (2016), J. Thromb. Haemost., 14, 2202-2211 .
[Al-Horani 2015] Al-Horani, R.A.; Gailani, D.; Desai, U.R. Allosteric inhibition of factor XIa. Sulfated non-saccharide glycosaminoglycan mimetics as promising anticoagulants (2015), Thromb. Res., 136, 379-387 .